A drug

Properties
* Formula: C18H22N2S. HBr
* Exact mass: 378.0765
* Mol weight: 379.36

Efficacy
* Antidepressant, Antianxiety, Serotonin reuptake inhibitor, Serotonin receptor antagonist/agonist

Diseases
* Major depressive disorder

Targets
* SLC6A4 (HTT)
* HTR3
* HTR1A

Pathways of the targets
* Neuroactive ligand-receptor interaction (hsa04080)
* Serotonergic synapse (hsa04726)

Metabolism
* Enzyme: CYP2D6; CYP3A4, CYP3A5, CYP2C19, CYP2C9, CYP2A6, CYP2C8, CYP2B6

Class
* Neuropsychiatric agent
* DG01483  5-HT1A-receptor agonist
* Gastrointestinal agent
* DG01489  5-HT3-receptor antagonist
* Metabolizing enzyme substrate
* DG01638  CYP2A6 substrate
* DG02919  CYP2B6 substrate
* DG02918  CYP2C8 substrate
* DG01642  CYP2C9 substrate
* DG01639  CYP2C19 substrate
* DG01644  CYP2D6 substrate
* DG01633  CYP3A/CYP3A4 substrate
* DG02913  CYP3A4 substrate
* DG02925  CYP3A5 substrate

The drug described above: Vortioxetine hydrobromide (JAN/USAN)
KEGG drug D10185
Also called: Brintellix (TN); Trintellix (TN)

Classification
* Anatomical Therapeutic Chemical (ATC) classification > N NERVOUS SYSTEM > N06 PSYCHOANALEPTICS > N06A ANTIDEPRESSANTS > N06AX Other antidepressants > N06AX26 Vortioxetine
* USP drug classification > Antidepressants > SSRIs/SNRIs (Selective Serotonin Reuptake Inhibitors/Serotonin and Norepinephrine Reuptake Inhibitors) > Vortioxetine
* Therapeutic category of drugs in Japan > 1  Agents affecting nervous system and sensory organs > 11  Agents affecting central nervous system > 117  Psychotropics > 1179  Others
* Drug groups > Neuropsychiatric agent > DG01483  5-HT1A-receptor agonist > DG00965  Vortioxetine
* Drug groups > Gastrointestinal agent > DG01489  5-HT3-receptor antagonist > DG00965  Vortioxetine
* Drug groups > Metabolizing enzyme substrate > DG01638  CYP2A6 substrate > DG00965  Vortioxetine
* Drug groups > Metabolizing enzyme substrate > DG02919  CYP2B6 substrate > DG00965  Vortioxetine
* Drug groups > Metabolizing enzyme substrate > DG02918  CYP2C8 substrate > DG00965  Vortioxetine
* Drug groups > Metabolizing enzyme substrate > DG01642  CYP2C9 substrate > DG00965  Vortioxetine
* Drug groups > Metabolizing enzyme substrate > DG01639  CYP2C19 substrate > DG00965  Vortioxetine
* Drug groups > Metabolizing enzyme substrate > DG01644  CYP2D6 substrate > DG00965  Vortioxetine
* Drug groups > Metabolizing enzyme substrate > DG01633  CYP3A/CYP3A4 substrate > DG02913  CYP3A4 substrate > DG00965  Vortioxetine
* Drug groups > Metabolizing enzyme substrate > DG02925  CYP3A5 substrate > DG00965  Vortioxetine
* Target-based classification of drugs > G Protein-coupled receptors > Rhodopsin family > Serotonin > HTR1A
* Target-based classification of drugs > Ion channels > Ligand-gated ion channels > Serotonin > HTR3
* Target-based classification of drugs > Transporters > Solute carrier family > SLC6 > SLC6A4 (HTT)
* New drug approvals in the USA [br08319.html] > New molecular entities and new therapeutic biological products
* New drug approvals in Europe [br08329.html] > European public assessment reports (EPAR) authorised medicine
* New drug approvals in Japan [br08318.html] > Drugs with new active ingredients
* New drug approvals in the USA, Europe and Japan [br08328.html] > Approval dates by FDA, EMA and PMDA
* Drug metabolizing enzymes and transporters [br08309.html] > Drug metabolizing enzymes
* Pharmacogenomic biomarkers [br08341.html] > Polymorphisms and mutations affecting drug response

Comment
* Fluoxetine derivatives, thioether type
* Therapeutic category: 1179
* ATC code: N06AX26
* Chemical structure group: DG00965
* Product (DG00965): D10185<JP/US>

Cross-references
* CAS: 960203-27-4
* PubChem: 135626903
* LigandBox: D10185
